A compound

Properties:
  Formula: C22H30O3
  Exact mass: 342.2195
  Mol weight: 342.4718

This compound is 6beta,17-Dihydroxy-3,5-cyclo-5alpha,17alpha-pregn-20-ene-21-carboxylic acid, gamma-lactone.
KEGG compound C15467

Cross-references:
  CAS: 7247-99-6
  PubChem: 17396464
  ChEBI: 79964
  NIKKAJI: J2.794.631C
